Reaction: H2O + Phytoceramide <-> Fatty acid + Phytosphingosine (SABIO-RK)
Pathways: Metabolic pathways; Sphingolipid metabolism
KEGG Reaction: R06528